Relations of Homo sapiens PRICKLE2-AS3 in Comparative Toxicogenomics Database, through Pathway Commons
This database curates links between chemicals and genes. Its gene-to-gene pairs are inferred by rule, often only because both genes are linked to the same chemical, so the cited papers may not show a direct effect.

PRICKLE2-AS3 controls expression of PRICKLE2 [PMID 33656867].
PRICKLE2-AS3 is affected by 17beta-estradiol [PMID 28591870, 28711546]; 4,4'-sulfonyldiphenol [PMID 28591870]; Bisphenol B [PMID 28591870]; Glyphosate [PMID 28711546]; Lactic Acid [PMID 30851411]; N,N-diethyl-m-toluamide [PMID 28991164]; bisphenol A [PMID 28591870, 28711546]; fipronil [PMID 28991164]; hydroxyl [PMID 33656867]; ozone [PMID 33656867].